MNXR112379: reaction in the MetaNetX namespace

Reaction: phosphinomethylisomalate = Deamino-alpha-keto-demethylphosphinothricin
Not balanced or not checked.
Compounds:
- phosphinomethylisomalate (MNXM12659; chebi:131650), C5H6O7P, charge -3, SMILES O=C([O-])C(O)C(C[PH](=O)[O-])C(=O)[O-]
- Deamino-alpha-keto-demethylphosphinothricin (MNXM7259; chebi:81404), C4H7O5P, charge 0, SMILES O=C(O)C(=O)CC[PH](=O)O

The same reaction in each source database:
- KEGG R08888: 3-Phosphinomethylmalate <=> Deamino-alpha-keto-demethylphosphinothricin
